Signed pathway graph from Reactome. Organism: Homo sapiens.

- ATP activates or gives rise to (+) 3alpha,7alpha,24-trihydroxy-5beta-cholestanoyl-CoA; 3alpha,7alpha,12alpha,24-tetrahydroxy-5beta-cholestanoyl-CoA; H2O; PPi; AMP
- CoA activates or gives rise to (+) 3alpha,7alpha,24-trihydroxy-5beta-cholestanoyl-CoA; 3alpha,7alpha,12alpha,24-tetrahydroxy-5beta-cholestanoyl-CoA; H2O; PPi; AMP
- 3alpha,7alpha,12alpha,24-tetrahydroxy-5beta-cholestanoyl-CoA activates or gives rise to (+) 3alpha,7alpha,12alpha,24-tetrahydroxy-5beta-cholestanoyl-CoA
- TPNH activates or gives rise to (+) 5beta-cholestane-3alpha,7alpha,12alpha,26-tetrol; (24S)-7alpha,24-dihydroxycholesterol; (24S)-24-hydroxycholesterol; H2O; TPN
- O2 activates or gives rise to (+) (24S)-7alpha,24-dihydroxycholesterol; (24S)-24-hydroxycholesterol; H2O; TPN
- Cholesterol activates or gives rise to (+) (24S)-24-hydroxycholesterol; H2O; TPN
- CYP27A1 activates or gives rise to (+) H2O; TPN
- DPN activates or gives rise to (+) NADH; H+
- SLC27A2 activates or gives rise to (+) H2O; AMP
- AKR1C4 activates or gives rise to (+) TPN
- AKR1D1 activates or gives rise to (+) TPN
- CYP39A1 activates or gives rise to (+) (24S)-7alpha,24-dihydroxycholesterol
- CYP46A1 activates or gives rise to (+) TPN
- CYP8B1 activates or gives rise to (+) TPN
- HSD3B7 activates or gives rise to (+) H+
- SLC27A5 activates or gives rise to (+) PPi
- UniProt:Q9UHK6 AMACR activates or gives rise to (+) 3alpha,7alpha,24-trihydroxy-5beta-cholestanoyl-CoA
- 3alpha,7alpha,24-trihydroxy-5beta-cholestanoyl-CoA activates or gives rise to (+) 3alpha,7alpha,24-trihydroxy-5beta-cholestanoyl-CoA
- H+ activates or gives rise to (+) 5beta-cholestane-3alpha,7alpha,12alpha,26-tetrol; (24S)-7alpha,24-dihydroxycholesterol; (24S)-24-hydroxycholesterol; H2O; TPN
- (24S)-24-hydroxycholesterol activates or gives rise to (+) (24S)-24-hydroxycholesterol; TPN; H2O; (24S)-7alpha,24-dihydroxycholesterol
- (24S)-7alpha,24-dihydroxycholesterol activates or gives rise to (+) NADH; H+

Genes (10): AKR1C4, AKR1D1, AMACR, CYP27A1, CYP39A1, CYP46A1, CYP8B1, HSD3B7, SLC27A2, SLC27A5

Pathway: Synthesis of bile acids and bile salts via 24-hydroxycholesterol